Pathway: tRNA-queuosine biosynthesis
Organism: Escherichia coli O81 (strain ED1a)

Class: tRNA modification

Member: S-adenosylmethionine:tRNA ribosyltransferase-isomerase, gene queA (ECED1_0428), UniProt B7MPG6, EC 2.4.99.17
  7-aminomethyl-7-carbaguanosine(34) in tRNA + S-adenosyl-L-methionine = epoxyqueuosine(34) in tRNA + adenine + L-methionine + 2 H(+) [RHEA:32155]
  Location: Cytoplasm
  Evidence for the pathway: by sequence model
Member: NADPH-dependent 7-cyano-7-deazaguanine reductase, gene queF (ECED1_3247), UniProt B7MZ90, EC 1.7.1.13
  7-aminomethyl-7-carbaguanine + 2 NADP(+) = 7-cyano-7-carbaguanine + 2 NADPH + 3 H(+) [RHEA:13409]
  Location: Cytoplasm
  Function: Catalyzes the NADPH-dependent reduction of 7-cyano-7-deazaguanine (preQ0) to 7-aminomethyl-7-deazaguanine (preQ1).
  Evidence for the pathway: by sequence model
Member: Queuine tRNA-ribosyltransferase, gene tgt (ECED1_0429), UniProt B7MPG7, EC 2.4.2.29
  7-aminomethyl-7-carbaguanine + guanosine(34) in tRNA = 7-aminomethyl-7-carbaguanosine(34) in tRNA + guanine [RHEA:24104]
  Cofactors: Zn(2+)
  Function: Catalyzes the base-exchange of a guanine (G) residue with the queuine precursor 7-aminomethyl-7-deazaguanine (PreQ1) at position 34 (anticodon wobble position) in tRNAs with GU(N) anticodons (tRNA-Asp, -Asn, -His and -Tyr). Catalysis occurs through a double-displacement mechanism. The nucleophile active site attacks the C1' of nucleotide 34 to detach the guanine base from the RNA, forming a covalent enzyme-RNA intermediate. The proton acceptor active site deprotonates the incoming PreQ1, allowing a nucleophilic attack on the C1' of the ribose to form the product. After dissociation, two additional enzymatic reactions on the tRNA convert PreQ1 to queuine (Q), resulting in the hypermodified nucleoside queuosine (7-(((4,5-cis-dihydroxy-2-cyclopenten-1-yl)amino)methyl)-7-deazaguanosine).
  Evidence for the pathway: by sequence model
